Organism: Homo sapiens

Steps (the source gives no order; links and order are inferred where one step's product is used by another):

(1)
Reaction: Src => Src {active, O4'-phospho-L-tyrosine at 419}
Catalyst: GNB1/GNG2 {active} [cytoplasm]
Where:
  GNB1/GNG2 {active} = complex of GNG2, GNB1
PMID: 11136732
Next: step 2

(2)
Reaction: RAS family/GDP {inactive} [plasma membrane] + GTP => GDP + RAS family/GDP {active} [plasma membrane]
Catalyst: Src {active, O4'-phospho-L-tyrosine at 419}
Where:
  RAS family/GDP {inactive} = complex of GDP, RAS family
  RAS family = any of H-RAS isoform 2 (HRAS), K-RAS isoform 2A (KRAS), H-RAS isoform 1 (HRAS), K-RAS isoform 2B (KRAS), N-RAS (NRAS)
  RAS family/GDP {active} = complex of RAS family, GTP
PMID: 11136732
Next: step 3

(3)
Reaction: RAF1 => RAF1 {active, O-phospho-L-threonine at 268, O-phospho-L-threonine at 269}
Catalyst: RAS family/GDP {active} [plasma membrane]
PMID: 12750173, 11136732
Next: step 4

(4)
Reaction: MEK1-2 => MEK1-2-active (MAP2K1) {active}
Catalyst: RAF1 {active, O-phospho-L-threonine at 268, O-phospho-L-threonine at 269}
Where:
  MEK1-2 = any of MEK1 (MAP2K1), MEK2 (MAP2K2)
  MEK1-2-active (MAP2K1) {active} = any of MEK1 (MAP2K1) {O-phospho-L-serine at 218, O-phospho-L-serine at 222}, MEK2 (MAP2K2) {O-phospho-L-serine at 222, O-phospho-L-serine at 226}
PMID: 12750173, 11136732
Next: step 5

(5)
Reaction: Erk1-2 => Erk1-2-active (MAPK3) {active}
Catalyst: MEK1-2-active (MAP2K1) {active}
Where:
  Erk1-2 = any of Erk1 (MAPK3), Erk2 (MAPK1)
  Erk1-2-active (MAPK3) {active} = any of Erk1 (MAPK3) {active, O-phospho-L-threonine at 201, O4'-phospho-L-tyrosine at 203}, Erk2 (MAPK1) {active, O-phospho-L-threonine at 182, O4'-phospho-L-tyrosine at 184}
PMID: 12750173, 11136732
Next: cell proliferation

(6)
Reaction: PI3K Class IA family => PI3K Class IA family {active} [plasma membrane]
Catalyst: GNB1/GNG2 {active} [cytoplasm]
Where:
  PI3K Class IA family = any of PI3K p110-beta/p85-beta, PI3K p110-alpha/p85-beta, PI3K {form 2}, PI3K-beta, PI3K p110-beta/p55-gamma, PI3K p110-delta/p85-beta, PI3K p110-delta/p55-gamma, PI3K p110-alpha/p55-gamma, PI3K-delta
  PI3K {form 2} = complex of P110-alpha (PIK3CA), PIK3R1
  PI3K-beta = complex of PIK3R1, p110-beta (PIK3CB)
  PI3K Class IA family {active} = any of PI3K p110-beta/p85-beta, PI3K p110-alpha/p85-beta, PI3K {form 2}, PI3K-beta, PI3K p110-beta/p55-gamma, PI3K p110-delta/p85-beta, PI3K p110-delta/p55-gamma, PI3K p110-alpha/p55-gamma, PI3K-delta
PMID: 12750173, 11136732
Next: step 7, chemotaxis

(7)
Reaction: PI-4-5-P2 => PI-3-4-5-P3
Location: plasma membrane
Catalyst: PI3K Class IA family {active}
PMID: 12750173, 11136732
Next: step 8

(8) Transport with reaction
Reaction: Akt1 [cytoplasm] => Akt1 {active, O-phospho-L-threonine at 308} [plasma membrane]
Catalyst: PDK1 (PDPK1) {active, O-phospho-L-serine at 241} [plasma membrane] | PI-3-4-5-P3 [plasma membrane]
PMID: 12750173, 11136732
Next: step 9, chemotaxis

(9)
Reaction: Akt1 {active, O-phospho-L-threonine at 308} => Akt1 {active, O-phospho-L-threonine at 308, O-phospho-L-serine at 473}
Location: plasma membrane
Catalyst: mTORC2
Where:
  mTORC2 = complex of mTOR, RICTOR, GBL (MLST8), SIN1 (MAPKAP1)
PMID: 12750173, 11136732
Next: chemotaxis

(10) Complex assembly
Reaction: CXCL4 (PF4) + CXCR3-B [integral to membrane] + CXCL9-11 [extracellular region] => CXCL9-11/CXCR3-B [integral to membrane] + CXCL4/CXCR3-B [integral to membrane]
Positive regulators: the process Endothelial Cell
Where:
  CXCL9-11 = any of CXCL10, CXCL11, CXCL9
  CXCL9-11/CXCR3-B = complex of CXCR3-B, CXCL9-11
  CXCL4/CXCR3-B = complex of CXCR3-B, CXCL4 (PF4)
PMID: 12782716
Next: step 11, step 12, cAMP biosynthetic process, cell proliferation

(11)
Reaction: MKK3-MKK6 => MKK3-MKK6-active (MAP2K3) {active}
Catalyst: CXCL9-11/CXCR3-B [integral to membrane]
Where:
  MKK3-MKK6 = any of MKK3 (MAP2K3), MKK6 (MAP2K6)
  MKK3-MKK6-active (MAP2K3) {active} = any of MKK3 (MAP2K3) {O-phospho-L-serine at 218, O-phospho-L-threonine at 222}, MKK6 (MAP2K6) {O-phospho-L-serine at 207, O-phospho-L-threonine at 211}
PMID: 18291705
Next: step 13

(12)
Reaction: MKK3-MKK6 => MKK3-MKK6-active (MAP2K3) {active}
Catalyst: CXCL4/CXCR3-B [integral to membrane]
PMID: 18291705
Next: step 13

(13)
Reaction: p38alpha-beta => p38alpha-beta-active (MAPK14) {active}
Catalyst: MKK3-MKK6-active (MAP2K3) {active}
Where:
  p38alpha-beta = any of p38 alpha (MAPK14), p38 beta (MAPK11)
  p38alpha-beta-active (MAPK14) {active} = any of p38 alpha (MAPK14) {active, O-phospho-L-threonine at 180, O4'-phospho-L-tyrosine at 182}, p38 beta (MAPK11) {active, O-phospho-L-threonine at 180, O4'-phospho-L-tyrosine at 182}
PMID: 18291705
Next: chemotaxis, cell proliferation

(14)
Reaction: p38alpha-beta => p38alpha-beta-active (MAPK14) {active}
Catalyst: GNB1/GNG2 {active} [cytoplasm]
PMID: 18375741, 16467404
Next: chemotaxis, cell proliferation

(15) Complex assembly
Reaction: CXCR3/GNAI2/GDP/G beta/gamma [integral to membrane] + CXCL9 [extracellular region] + GTP => GDP + GNAI2/GTP {active, form 1} + GNB1/GNG2 {active} [cytoplasm] + CXCL9/CXCR3 [integral to membrane]
Where:
  CXCR3/GNAI2/GDP/G beta/gamma = complex of GNG2, GNAI2, GDP, CXCR3 {S-palmitoyl-L-cysteine at 347, S-palmitoyl-L-cysteine at 373, S-palmitoyl-L-cysteine at 377}, GNB1
  GNAI2/GTP {active, form 1} = complex of GNAI2, GTP
  CXCL9/CXCR3 = complex of CXCL9, CXCR3
PMID: 17289675, 9660793
Next: cell adhesion

(16) Complex assembly
Reaction: CXCR3/GNAI2/GDP/G beta/gamma [integral to membrane] + CXCL13 [extracellular region] + GTP + CXCL10 [extracellular region] => CXCL10/CXCR3 [integral to membrane] + GDP + GNAI2/GTP {active, form 1} + CXCL13/CXCR3 [integral to membrane] + GNB1/GNG2 {active} [cytoplasm]
Where:
  CXCL10/CXCR3 = complex of CXCR3, CXCL10
  CXCL13/CXCR3 = complex of CXCL13, CXCR3
PMID: 17289675, 9660793, 11554781
Next: step 18, step 19, step 20, chemotaxis, cell adhesion

(17) Complex assembly
Reaction: CXCR3/GNAI2/GDP/G beta/gamma [integral to membrane] + CCL11 [extracellular region] + GTP + CXCL10 [extracellular region] => CCL11/CXCR3 [integral to membrane] + CXCL10/CXCR3 [integral to membrane] + GDP + GNAI2/GTP {active, form 1} + GNB1/GNG2 {active} [cytoplasm]
Where:
  CCL11/CXCR3 = complex of CXCR3, CCL11
PMID: 17289675, 9660793
Next: step 18, step 19, step 20, cell adhesion

(18) Transport
Reaction: Ca2+ => Ca2+ [cytoplasm]
Catalyst: CXCL10/CXCR3 [integral to membrane]
Negative regulators: CXCL13/CXCR3 [integral to membrane]
PMID: 9660793, 11554781

(19) Transport
Reaction: CXCL10/CXCR3 [integral to membrane] => CXCL10/CXCR3 [endosome]
Catalyst: beta Arrestin1 (ARRB1) | DNM1
Positive regulators: the process clathrin coat assembly
PMID: 15150261

(20) Transport
Reaction: Ca2+ => Ca2+ [cytoplasm]
Catalyst: CXCL10/CXCR3 [integral to membrane]
Negative regulators: CCL11/CXCR3 [integral to membrane]
PMID: 9660793

(21) Complex assembly
Reaction: Gi family/GDP/Gbeta gamma {inactive} + GTP => GDP + GNB1/GNG2 {active} [cytoplasm] + Gi family/GTP {active, form 1}
Catalyst: CXCL4/CXCR3 [integral to membrane]
Positive regulators: the process T-Lymphocyte
Where:
  Gi family/GDP/Gbeta gamma {inactive} = complex of Gi family, GNG2, GDP, GNB1
  Gi family = any of GNAI2, GNAI3, GNAO2, GNAO1, GNAZ, GNAI1
  Gi family/GTP {active, form 1} = complex of Gi family, GTP
  CXCL4/CXCR3 = complex of CXCR3 {glycosylated residue}, CXCL4 (PF4)
PMID: 18174362
Next: cAMP biosynthetic process, chemotaxis

(22) Complex assembly
Reaction: CXCR3/GNAI2/GDP/G beta/gamma [integral to membrane] + CXCL11 [extracellular region] + GTP => CXCL11/CXCR3 [integral to membrane] + GDP + GNAI2/GTP {active, form 1} + GNB1/GNG2 {active} [cytoplasm]
Where:
  CXCL11/CXCR3 = complex of CXCL11, CXCR3
PMID: 17289675, 9625760
Next: step 23

(23) Transport
Reaction: CXCL11/CXCR3 [integral to membrane] => CXCL11/CXCR3 [endosome]
Positive regulators: the process T-Lymphocyte
PMID: 16368892, 11739530

(24) Transport
Reaction: Ca2+ => Ca2+ [cytoplasm]
Catalyst: CXCL4/CXCR3 [integral to membrane]
Positive regulators: the process T-Lymphocyte
PMID: 18174362

(25) Transport
Reaction: Ca2+ => Ca2+ [cytoplasm]
Catalyst: CXCL9-11/CXCR3 {active} [integral to membrane]
Where:
  CXCL9-11/CXCR3 {active} = complex of CXCL9-11, CXCR3
PMID: 18375741, 16210647, 9660793

(26) Complex assembly
Reaction: CXCR3-alt/GNAI2/GDP/G beta/gamma [integral to membrane] + CXCL11 [extracellular region] + GTP => CXCL11/CXCR3-alt [integral to membrane] + GDP + GNAI2/GTP {active, form 1} + GNB1/GNG2 {active} [cytoplasm]
Where:
  CXCR3-alt/GNAI2/GDP/G beta/gamma = complex of GNG2, GNAI2, CXCR3-alt {S-palmitoyl-L-cysteine at 347, S-palmitoyl-L-cysteine at 373, S-palmitoyl-L-cysteine at 377}, GDP, GNB1
  CXCL11/CXCR3-alt = complex of CXCR3-alt, CXCL11
PMID: 15528361, 17289675

Participating genes (39): AKT1, ARRB1, CCL11, CXCL10, CXCL11, CXCL13, CXCL9, CXCR3, DNM1, GNAI1, GNAI2, GNAI3, GNAO1, GNAZ, GNB1, GNG2, HRAS, KRAS, MAP2K1, MAP2K2, MAP2K3, MAP2K6, MAPK1, MAPK11, MAPK14, MAPK3, MAPKAP1, MLST8, MTOR, NRAS, P29777, PDPK1, PF4, PIK3CA, PIK3CB, PIK3R1, RAF1, RICTOR, SRC

These steps make up the pathway: CXCR3-mediated signaling events
NCI-Nature Pathway Interaction Database cxcr3pathway

Outcomes:
- chemotaxis: positive regulators: T-Lymphocyte
- chemotaxis: positive regulators: p38alpha-beta-active (MAPK14) {active}
- chemotaxis: negative regulators: GNAI3/GDP {inactive}
- chemotaxis: positive regulators: Gi family/GTP {active, form 1}
- chemotaxis: positive regulators: CXCL13/CXCR3
- chemotaxis: positive regulators: GNAI2/GTP {active, form 1}
- cAMP biosynthetic process: positive regulators: CXCL9-11/CXCR3-B
- cAMP biosynthetic process: positive regulators: CXCL4/CXCR3-B
- regulation of stress fiber assembly: positive regulators: Myofibroblast
- regulation of stress fiber assembly: positive regulators: CXCL9-11/CXCR3 {active}
- actin polymerization or depolymerization: positive regulators: GNB1/GNG2 {active}
- cell adhesion: positive regulators: T-Lymphocyte
- cell adhesion: positive regulators: CXCL9/CXCR3
- cell adhesion: positive regulators: CXCL10/CXCR3
- cell adhesion: positive regulators: GNB1/GNG2 {active}
- cell proliferation: positive regulators: Erk1-2-active (MAPK3) {active}
- cell proliferation: negative regulators: CXCL4/CXCR3-B
- cell proliferation: negative regulators: p38alpha-beta-active (MAPK14) {active}
- cell proliferation: negative regulators: CXCL9-11/CXCR3-B